Regulog: HutC - Enterobacteriales
Species: Enterobacteriales
Database: RegPrecise 3
Biological process: Histidine utilization
Effector: cis-Urocanic acid
Regulator family: GntR/Others
Regulator type: Transcription factor
Regulation mode: repressor
Genomes: Salmonella typhimurium LT2 (3 genes); Yersinia pestis KIM (7 genes); Photorhabdus luminescens subsp. laumondii TTO1 (6 genes); Klebsiella pneumoniae subsp. pneumoniae MGH 78578 (8 genes); Citrobacter koseri ATCC BAA-895 (12 genes); Serratia proteamaculans 568 (12 genes); Enterobacter sp. 638 (5 genes); Erwinia amylovora ATCC 49946 (7 genes)
Most common sites: ATAAATGTCTATACAACCCA, GTACTTGTCTATACAAGTAT, GTATATGTATATACAAGTAA, ATGATTGTATATACAAGTTG, TTACTTGTATATACATATAC, TCTATTGAATATACATGTAT

Regulated gene orthologs, most conserved first:
- hutI (Imidazolonepropionase (EC 3.5.2.7)): 8 of 8 genomes (STM0787, y2340, plu3197, KPN_00792, CKO_02360, Spro_2077, Ent638_1260, EAM_1258)
- hutC (Histidine utilization repressor, GntR family): 8 of 8 genomes (STM0789, y2339, plu3195, KPN_00794, CKO_02358, Spro_2078, Ent638_1262, EAM_1255)
- hutU (Urocanate hydratase (EC 4.2.1.49)): 7 of 8 genomes (y4038, plu3193, KPN_00795, CKO_02357, Spro_0805, Ent638_1263, EAM_1253)
- hutH (Histidine ammonia-lyase (EC 4.3.1.3)): 7 of 8 genomes (y4037, plu3192, KPN_00796, CKO_02356, Spro_0804, Ent638_1264, EAM_1254)
- hutG2 (Formiminoglutamase (EC 3.5.3.8)): 5 of 8 genomes (STM0788, plu3196, KPN_00793, CKO_02359, Ent638_1261)
- hutD (Conserved hypothetical protein related to histidine degradation): 4 of 8 genomes (y2337, KPN_01285, Spro_2080, EAM_1256)
- hutF (Formiminoglutamic iminohydrolase (EC 3.5.3.13)): 3 of 8 genomes (y2338, Spro_2079, EAM_1257)
- hutG (N-formylglutamate deformylase (EC 3.5.1.68)): 3 of 8 genomes (y2341, Spro_2076, EAM_1259)
- hisT (Histidine transport protein (permease)): 3 of 8 genomes (plu3191, KPN_00797, Spro_0803)
- hutH2 (Histidine ammonia-lyase (EC 4.3.1.3)): 2 of 8 genomes (CKO_02926, Spro_0799)
- COG1457 (CodB) (Permease, cytosine/purines, uracil, thiamine, allantoin family protein): 1 of 8 genomes (KPN_01286)
- COG1732 (OpuBC) (ABC proline/glycine/betaine transporter, periplasmic binding domain): 1 of 8 genomes (CKO_02925)
- COG1174 (OpuBB) (ABC proline/glycine/betaine transporter, permease component): 1 of 8 genomes (CKO_02927)
- COG1125 (OpuBA) (ABC proline/glycine/betaine transporter, ATPase component): 1 of 8 genomes (CKO_02929)
- COG2423 (Predicted ornithine cyclodeaminase, mu-crystallin homolog (EC 4.3.1.12)): 1 of 8 genomes (CKO_02930)
- COG3221 (PhnD) (ABC phosphate/phosphonate transporter, periplasmic binding component): 1 of 8 genomes (CKO_02931)
- hutX (Histidine ABC transporter, histidine-binding protein (TC 3.A.1)): 1 of 8 genomes (Spro_0802)
- hutW (Histidine ABC transporter, permease protein (TC 3.A.1)): 1 of 8 genomes (Spro_0801)
- hutV (Histidine ABC transporter, ATP-binding protein (TC 3.A.1)): 1 of 8 genomes (Spro_0800)
